Amphisome
Signalling relations curated in SPIKE. Organism: Homo sapiens.
Fusion between autophagosome and endosome, an intermediate step in autophagy

Upstream: MTOR inhibits (-) the regulation of Autolysosome by Amphisome, acting on Amphisome. reverses this step to terminate autophagic process [Yu 2010, PMID 20526321]
Upstream: Lysosome activates (+) the regulation of Autolysosome by Amphisome, acting on Amphisome. lysosome fuses with the amphisome to form autolysosome [Simonsen 2009, PMID 19797076]
Upstream: Autophagosome activates (+) Amphisome. Immature autophagosome undergoes fusion with early and late endsomes, and MVBs to form the amphisome [Longatti 2009, PMID 19373247] [Simonsen 2009, PMID 19797076]
Downstream: Amphisome activates (+) Autolysosome [Simonsen 2009, PMID 19797076] [Longatti 2009, PMID 19373247]
Interacts with: RAB7A [PMID 19910472]; RAB4A [PMID 19910472]; RAB5A [PMID 19910472]